EC 1.3.1.39, enoyl-[acyl-carrier-protein] reductase (NADPH, A-specific) (SABIO-RK enzyme)
Other names: acyl-[acyl-carrier protein]:NADP+ oxidoreductase (A-specific); acyl-ACP dehydrogenase; enoyl-[acyl carrier protein] (reduced nicotinamide adenine dinucleotide phosphate) reductase; NADPH 2-enoyl Co A reductase; enoyl-ACp reductase; enoyl-[acyl-carrier-protein] reductase (NADPH2, A-specific); acyl-[acyl-carrier-protein]:NADP+ oxidoreductase (A-specific)
Class: Oxidoreductases > Acting on the CH-CH group of donors > With NAD(+) or NADP(+) as acceptor

Reactions measured:
- NADP+ + Acyl-[acyl-carrier protein] <-> H+ + NADPH + trans-2,3-Dehydroacyl-[acyl-carrier protein]
- H+ + NADPH + trans-2-Octenoyl-N-acetylcysteamine <-> NADP+ + Octanoyl-N-acetylcysteamine
- H+ + NADPH + Crotonyl-N-acetylcysteamine <-> NADP+ + Butanoyl-N-acetylcysteamine
- H+ + NADPH + S-((2E)-Oct-2-enoyl)-N-acetylcysteamine <-> NADP+ + S-Octanoyl-N-acetylcysteamine
- H+ + NADPH + trans-2-Dodecenoyl-N-acetylcysteamine <-> NADP+ + Dodecanoyl-N-acetylcysteamine
- H+ + NADPH + Dodecenoyl-CoA <-> NADP+ + Lauroyl-CoA
- NADP+ + Dodecanoyl-[acyl-carrier protein] <-> H+ + NADPH + trans-Dodec-2-enoyl-[acp]
- NAD+ + Dodecanoyl-[acyl-carrier protein] <-> NADH + H+ + trans-Dodec-2-enoyl-[acp]
- NADP+ + Butyryl-[acp] <-> H+ + NADPH + But-2-enoyl-[acyl-carrier protein]